WP5385 (SBML model, repository egonw/daniela)
Converted automatically from a diagram. The converter did not recognize some arrows, so a reaction below may stand for an inhibition or another kind of link.

Growth factors and hormones in Beta-cell proliferation Growh factors and hormones in Beta-cell proliferation
[-:-] This database type is not implemented yet: Other; resource: CHEBI:18258 [-:-] This database type is not implemented yet: Other; resource: CHEBI:18332 [-:-] This database type is not implemented yet: Other; resource: CHEBI:29108 [-:-] This database type is not implemented yet: Other; resource: CHEBI:18258 [STIMULATION:id12d019b7] Interaction is not connected [STIMULATION:id23675709] Interaction is not connected [STIMULATION:id3932fca8] Interaction is not connected [STIMULATION:id6efcb2b5] Interaction is not connected [STIMULATION:id73560808] Interaction is not connected [STIMULATION:id773935ed] Interaction is not connected [STIMULATION:id8f3efec] Interaction is not connected [STIMULATION:id9f37ed98] Interaction is not connected [STIMULATION:id9f518d00] Interaction is not connected [STIMULATION:ida15bf21f] Interaction is not connected [STIMULATION:idb6cca23c] Interaction is not connected [STIMULATION:idc12871cf] Interaction is not connected [INHIBITION:idd001a62e] Interaction is not connected [STIMULATION:iddbe138d7] Interaction is not connected [STIMULATION:iddc58a8d7] Interaction is not connected [STIMULATION:idf33bcfe6] Interaction is not connected [STIMULATION:idc3d2ec4b] Invalid interaction type. [STIMULATION:id367f4ecd] Invalid interaction type. [STIMULATION:id11c8e5f8] Invalid interaction type. [STIMULATION:id8dbbe773] Invalid interaction type. [STIMULATION:idbd8469d] Invalid interaction type. [STIMULATION:idcb6bb4ac] Invalid interaction type. [STIMULATION:id17156c19] Invalid interaction type. [STIMULATION:ide8f8233c] Invalid interaction type. [STIMULATION:id3eda4dcd] Invalid interaction type. [STIMULATION:ide9cccc2a] Invalid interaction type. [:db8d7] Shape can not be part of reaction. Tranforming to Unknown [HeterodimerAssociationReaction:id98a5e5f] Reaction should contain at least 2 reactants. GraphId: id98a5e5f [HeterodimerAssociationReaction:id28aeb278] Reaction should contain at least 2 reactants. GraphId: id28aeb278 [HeterodimerAssociationReaction:idde9852b] Reaction should contain at least 2 reactants. GraphId: idde9852b [HeterodimerAssociationReaction:id26e3cb39] Reaction should contain at least 2 reactants. GraphId: id26e3cb39 [HeterodimerAssociationReaction:id1ee658bd] Reaction should contain at least 2 reactants. GraphId: id1ee658bd [HeterodimerAssociationReaction:ide83591df] Reaction should contain at least 2 reactants. GraphId: ide83591df [HeterodimerAssociationReaction:id6105db16] Reaction should contain at least 2 reactants. GraphId: id6105db16 [HeterodimerAssociationReaction:idb2e4be81] Reaction should contain at least 2 reactants. GraphId: idb2e4be81

Compartments: Proliferation  (size 1); default (size 1)

Species
- Pdx1 [Proliferation ]: symbol species_0; initial 0; UniProt P52945 PDX1
- Cyclin D [default]: symbol species_1; initial 0
- T3 [Proliferation ]: symbol species_2; initial 0
- PDGF [default]: symbol species_3; initial 0; InterPro IPR000072
- Rab43 [Proliferation ]: symbol species_4; initial 0; UniProt Q86YS6 RAB43
- PDGF-R [Proliferation ]: symbol species_5; initial 0; InterPro IPR006782
- TGFß1 [default]: symbol species_6; initial 0; UniProt P01137 TGFB1
- B-Raf [Proliferation ]: symbol species_7; initial 0; UniProt P15056 BRAF
- FOXO1 [Proliferation ]: symbol species_8; initial 0; UniProt Q12778 FOXO1
- cMyc [default]: symbol species_9; initial 0; UniProt P01106 MYC
- T3 [default]: symbol species_10; initial 0
- PLGF
 [default]: symbol species_11; initial 0; UniProt P49763 PGF
- e12b0 [Proliferation ]: symbol species_12; initial 0
- EZH2 [Proliferation ]: symbol species_13; initial 0; UniProt Q15910 EZH2
- AKT2 [default]: symbol species_14; initial 0; UniProt P31751 AKT2
- IR [Proliferation ]: symbol species_15; initial 0; UniProt P06213 INSR
- TRs [Proliferation ]: symbol species_16; initial 0; InterPro IPR001728
- TGFß1R [Proliferation ]: symbol species_17; initial 0; UniProt P36897 TGFBR1
- CDK2 [default]: symbol species_18; initial 0; UniProt P24941 CDK2
- AKT1 [default]: symbol species_19; initial 0; UniProt P31749 AKT1
- AKT3 [default]: symbol species_20; initial 0; UniProt Q9Y243 AKT3
- ab0b3 [Proliferation ]: symbol species_21; initial 0
- Smad7 [Proliferation ]: symbol species_22; initial 0; UniProt O15105 SMAD7
- species_23 [Proliferation ]: initial 0
- P16ink4a [Proliferation ]: symbol species_24; initial 0; UniProt P42771 CDKN2A
- VEGFR-1 [Proliferation ]: symbol species_25; initial 0; UniProt P17948 FLT1
- CaM [Proliferation ]: symbol species_26; initial 0
- Rasf1a [Proliferation ]: symbol species_27; initial 0; UniProt Q9NS23 RASSF1
- K-Ras [Proliferation ]: symbol species_28; initial 0; UniProt P01116 KRAS
- acb32 [Proliferation ]: symbol species_29; initial 0
- PI3K [Proliferation ]: symbol species_30; initial 0; InterPro IPR000403
- ERK 2 [default]: symbol species_31; initial 0; UniProt P28482 MAPK1
- T4 [default]: symbol species_32; initial 0
- IGF-1 [default]: symbol species_33; initial 0; UniProt P05019 IGF1
- Pref-1 [default]: symbol species_34; initial 0; UniProt Q9NS53
- d481f [Proliferation ]: symbol species_35; initial 0
- Pref-1R [Proliferation ]: symbol species_36; initial 0
- CDK4 [default]: symbol species_37; initial 0; UniProt P11802 CDK4
- CRTC2 [default]: symbol species_38; initial 0; UniProt Q53ET0 CRTC2
- FOXM1 [default]: symbol species_39; initial 0; UniProt Q08050 FOXM1
- IGF-1R

 [Proliferation ]: symbol species_40; initial 0; UniProt P08069 IGF1R
- NFAT [default]: symbol species_41; initial 0; InterPro IPR008366
- ERK 1 [default]: symbol species_42; initial 0; UniProt P27361 MAPK3
- Ca2+ [default]: symbol species_43; initial 0
- Cyclin A
 [default]: symbol species_44; initial 0
- Insulin [default]: symbol species_45; initial 0; UniProt P01308 INS

Reactions
1. id6105db16: PLGF
 [default] => VEGFR-1 [Proliferation ]
2. ide83591df: Insulin [default] => IR [Proliferation ]
3. idbd8469d: K-Ras [Proliferation ] => B-Raf [Proliferation ]
4. id98a5e5f: TGFß1 [default] => TGFß1R [Proliferation ]
5. ida87ec1a6: EZH2 [Proliferation ] => P16ink4a [Proliferation ]
6. idc3d2ec4b: PI3K [Proliferation ] => d481f [Proliferation ]
7. id8dbbe773: B-Raf [Proliferation ] => e12b0 [Proliferation ]
8. id28aeb278: IGF-1 [default] => IGF-1R

 [Proliferation ]
9. idcb6bb4ac: Smad7 [Proliferation ] => d481f [Proliferation ]
10. id3eda4dcd: e12b0 [Proliferation ] => FOXO1 [Proliferation ]
11. id1ee658bd: PDGF [default] => PDGF-R [Proliferation ]
12. id11c8e5f8: d481f [Proliferation ] => Rab43 [Proliferation ]
13. ide8f8233c: d481f [Proliferation ] => species_23 [Proliferation ]
14. id17156c19: T3 [Proliferation ] => e12b0 [Proliferation ]
15. ide9cccc2a: d481f [Proliferation ] => FOXO1 [Proliferation ]
16. idde9852b: Pref-1 [default] => Pref-1R [Proliferation ]
17. id367f4ecd: VEGFR-1 [Proliferation ] => d481f [Proliferation ]
18. id26e3cb39: Ca2+ [default] => CaM [Proliferation ]
19. id52e30c5c: FOXO1 [Proliferation ] => Pdx1 [Proliferation ]
20. idb2e4be81: T4 [default] => TRs [Proliferation ]